EC 1.1.1.358: 2-dehydropantolactone reductase

Other names: 2-dehydropantoyl-lactone reductase; 2-ketopantoyl lactone reductase; 2-oxopantoyl lactone reductase; ketopantoyl lactone reductase
Class: Oxidoreductases (EC 1.-.-.-) > Acting on the CH-OH group of donors (EC 1.1.-.-) > With NAD(+) or NADP(+) as acceptor (EC 1.1.1.-)
Reaction catalysed:
- (R)-pantolactone + NADP(+) = 2-dehydropantolactone + NADPH + H(+)
Rhea reactions: (R)-pantolactone + NADP(+) = 2-dehydropantolactone + NADPH + H(+) (RHEA:18981)
Comments:
- The enzyme participates in an alternative pathway for biosynthesis of (R)-pantothenate (vitamin B5).
- This entry covers enzymes whose stereo specificity for NADP(+) is not known (cf. EC 1.1.1.168 and EC 1.1.1.214).

Swiss-Prot proteins (2 in 1 organisms):
- Lodderomyces parapsilosis (Yeast) (Candida parapsilosis): cpr-c1 (Q76L37), cpr-c2 (Q76L36)
